Tiapride Hydrochloride
Rattus norvegicus, Comparative Toxicogenomics Database, MeSH D063325

Interactions in context:
- Tiapride Hydrochloride inhibits the reaction [4-iodo-2,5-dimethoxyphenylisopropylamine results in increased expression of and results in increased secretion of IL1B protein] (PMID 31231976)
- Tiapride Hydrochloride inhibits the reaction [4-iodo-2,5-dimethoxyphenylisopropylamine results in increased expression of IL1B protein] (PMID 30790395)
- Tiapride Hydrochloride inhibits the reaction [4-iodo-2,5-dimethoxyphenylisopropylamine results in increased expression of and results in increased secretion of IL6 protein] (PMID 31231976)
- Tiapride Hydrochloride inhibits the reaction [4-iodo-2,5-dimethoxyphenylisopropylamine results in increased expression of IL6 protein] (PMID 30790395)
- Tiapride Hydrochloride inhibits the reaction [4-iodo-2,5-dimethoxyphenylisopropylamine results in increased phosphorylation of JAK2 protein] (PMID 31231976)
- Tiapride Hydrochloride inhibits the reaction [4-iodo-2,5-dimethoxyphenylisopropylamine results in increased phosphorylation of MAPK1 protein] (PMID 30790395)
- Tiapride Hydrochloride inhibits the reaction [4-iodo-2,5-dimethoxyphenylisopropylamine results in increased phosphorylation of MAPK3 protein] (PMID 30790395)
- Tiapride Hydrochloride inhibits the reaction [4-iodo-2,5-dimethoxyphenylisopropylamine results in increased phosphorylation of MAPK8 protein] (PMID 30790395)
- Tiapride Hydrochloride inhibits the reaction [4-iodo-2,5-dimethoxyphenylisopropylamine results in increased expression of MYD88 protein] (PMID 30790395)
- Tiapride Hydrochloride inhibits the reaction [4-iodo-2,5-dimethoxyphenylisopropylamine results in increased phosphorylation of NFKBIA protein] (PMID 31231976)
- Tiapride Hydrochloride inhibits the reaction [4-iodo-2,5-dimethoxyphenylisopropylamine results in increased phosphorylation of RELA protein] (PMID 30790395, 31231976)
- Tiapride Hydrochloride inhibits the reaction [4-iodo-2,5-dimethoxyphenylisopropylamine results in increased phosphorylation of STAT3 protein] (PMID 31231976)
- Tiapride Hydrochloride inhibits the reaction [4-iodo-2,5-dimethoxyphenylisopropylamine results in increased expression of TLR4 protein] (PMID 30790395)
- Tiapride Hydrochloride inhibits the reaction [4-iodo-2,5-dimethoxyphenylisopropylamine results in increased expression of and results in increased secretion of TNF protein] (PMID 31231976)
- Tiapride Hydrochloride inhibits the reaction [4-iodo-2,5-dimethoxyphenylisopropylamine results in increased expression of TNF protein] (PMID 30790395)

Effects on cell and tissue processes:
- Tiapride Hydrochloride inhibits the reaction [4-iodo-2,5-dimethoxyphenylisopropylamine affects adult behavior] (PMID 30790395)
- Tiapride Hydrochloride inhibits the reaction [4-iodo-2,5-dimethoxyphenylisopropylamine results in increased apoptotic process], in Corpus Striatum (PMID 31231976)
- Tiapride Hydrochloride inhibits the reaction [4-iodo-2,5-dimethoxyphenylisopropylamine results in increased locomotion involved in locomotory behavior] (PMID 31231976)
- Tiapride Hydrochloride inhibits the reaction [4-iodo-2,5-dimethoxyphenylisopropylamine results in increased motor behavior], in Head (PMID 31231976)
